Inorganic pyrophosphatase (ppa, b4226, UniProt P0A7A9); also called Pyrophosphate phospho-hydrolase, PPase

Organism: Escherichia coli K-12 MG1655
EC: 3.6.1.1
Location: Cytoplasm
General function: Involved in magnesium ion binding
Specific function: Diphosphate + H(2)O = 2 phosphate

Reactions
Pyrophosphate + Water => 2 Inorganic phosphate (PMID 22102590)

Metabolites
Hydrogen ion; Inorganic phosphate; Phosphate; Pyrophosphate; Water

Gene Ontology
Component: cell part; cytoplasm; intracellular part
Function: binding; catalytic activity; cation binding; hydrolase activity; hydrolase activity, acting on acid anhydrides; hydrolase activity, acting on acid anhydrides, in phosphorus-containing anhydrides; inorganic diphosphatase activity; ion binding; magnesium ion binding; metal ion binding; pyrophosphatase activity
Process: cellular metabolic process; metabolic process; phosphate metabolic process; phosphorus metabolic process

References
PMID 9237692, PMID 9278503, PMID 7610040, PMID 9201917, PMID 16738553, PMID 8383066, PMID 7971944, PMID 8664256, PMID 15299678, PMID 2160278, PMID 2848015, PMID 1974462, PMID 1645654, PMID 9298646